PODN (Homo sapiens): relations recorded in Comparative Toxicogenomics Database
This database curates links between chemicals and genes. Its gene-to-gene pairs are inferred by rule, often only because both genes are linked to the same chemical, so the cited papers may not show a direct effect.

PODN has its expression controlled by INS [PMID 28628672].
PODN is affected by 3-isobutyl-1-methyl-7H-xanthine [PMID 28628672]; Arsenic [PMID 25304211]; Dasatinib [PMID 20579391]; aflatoxin B1 [PMID 27153756, 30157460]; amiodarone [PMID 19774075]; benzo[a]pyrene [PMID 22228805, 22316170, 27901495, 32234424]; bisphenol A [PMID 28628672, 31601247]; cadmium atom [PMID 35301059]; calcitriol [PMID 26485663]; dexamethasone [PMID 28628672]; dioxygen [PMID 26516004]; ethylparaben [PMID 37690743]; formaldehyde [PMID 28937961]; fulvestrant [PMID 31601247]; indometacin [PMID 28628672]; nickel atom [PMID 24768652, 25583101]; sunitinib [PMID 31533062]; valproic acid [PMID 29154799].